Pathway: L-methionine biosynthesis via salvage pathway
Organism: Clavispora lusitaniae (strain ATCC 42720) (Yeast) (Candida lusitaniae)

Class: Amino-acid biosynthesis

Sub-pathway: L-methionine from S-methyl-5-thio-alpha-D-ribose 1-phosphate
Step 1 of 6: Methylthioribose-1-phosphate isomerase, gene MRI1, UniProt C4YC37, EC 5.3.1.23
  5-(methylsulfanyl)-alpha-D-ribose 1-phosphate = 5-(methylsulfanyl)-D-ribulose 1-phosphate [RHEA:19989]
  Location: Cytoplasm. Nucleus
  Evidence for the pathway: by sequence model
Step 2 of 6: Methylthioribulose-1-phosphate dehydratase, gene MDE1, UniProt C4XXU2, EC 4.2.1.109
  5-(methylsulfanyl)-D-ribulose 1-phosphate = 5-methylsulfanyl-2,3-dioxopentyl phosphate + H2O [RHEA:15549]
  Cofactors: Zn(2+)
  Location: Cytoplasm
  Evidence for the pathway: by sequence model
Step 3 of 6: Enolase-phosphatase E1, gene UTR4, UniProt C4Y3W1, EC 3.1.3.77
  5-methylsulfanyl-2,3-dioxopentyl phosphate + H2O = 1,2-dihydroxy-5-(methylsulfanyl)pent-1-en-3-one + phosphate [RHEA:21700]
  Cofactors: Mg(2+)
  Location: Cytoplasm. Nucleus
  Evidence for the pathway: by sequence model
Step 4 of 6: Enolase-phosphatase E1, gene UTR4, UniProt C4Y3W1, EC 3.1.3.77
  5-methylsulfanyl-2,3-dioxopentyl phosphate + H2O = 1,2-dihydroxy-5-(methylsulfanyl)pent-1-en-3-one + phosphate [RHEA:21700]
  Cofactors: Mg(2+)
  Location: Cytoplasm. Nucleus
  Function: Bifunctional enzyme that catalyzes the enolization of 2,3-diketo-5-methylthiopentyl-1-phosphate (DK-MTP-1-P) into the intermediate 2-hydroxy-3-keto-5-methylthiopentenyl-1-phosphate (HK-MTPenyl-1-P), which is then dephosphorylated to form the acireductone 1,2-dihydroxy-3-keto-5-methylthiopentene (DHK-MTPene).
  Evidence for the pathway: by sequence model
